# dihydropyrimidine dehydrogenase (NADP+)
EC 1.3.1.2
Class: Oxidoreductases > Acting on the CH-CH group of donors > With NAD+ or NADP+ as acceptor
Systematic name: 5,6-dihydrouracil:NADP+ 5-oxidoreductase
Also called: dihydrothymine dehydrogenase; dihydrouracil dehydrogenase (NADP+); 4,5-dihydrothymine: oxidoreductase; DPD; DHPDH; dehydrogenase, dihydrouracil (nicotinamide adenine dinucleotide phosphate); DHU dehydrogenase; hydropyrimidine dehydrogenase; dihydropyrimidine dehydrogenase (NADP)

## Reaction
5,6-dihydrouracil + NADP+ = uracil + NADPH + H+

## Reactions in KEGG
(R)-5,6-Dihydrothymine + NADP+ <=> Thymine + NADPH + H+ (R01415)
5-FU + NADPH + H+ <=> 5,6-Dihydro-5-fluorouracil + NADP+ (R08226)
5,6-Dihydrouracil + NADP+ <=> Uracil + NADPH + H+ (R00978)

## Substrates
5,6-dihydrouracil; NADP+

## Products
uracil; NADPH; H+

## Pathways
Pyrimidine metabolism (map00240)
beta-Alanine metabolism (map00410)
Pantothenate and CoA biosynthesis (map00770)
Drug metabolism - other enzymes (map00983)
Metabolic pathways (map01100)

## Comment
Also acts on dihydrothymine.

## Orthologs
dihydropyrimidine dehydrogenase (NADP+) (DPYD, K00207): human DPYD; Arabidopsis PYD1

## History
EC 1.3.1.2 created 1961, modified 1986

## References
FRITZSON P. Properties and assay of dihydrouracil dehydrogenase of rat liver. J Biol Chem 235:719-25 (1960) PMID:13825299
Shiotani T and Weber G. Purification and properties of dihydrothymine dehydrogenase from rat liver. J Biol Chem 256:219-24 (1981) PMID:7451435
